Enzyme class EC 5.3.-.-: Isomerases > Intramolecular oxidoreductases

Members:

- EC 5.3.1.-: Interconverting aldoses and ketoses
- EC 5.3.2.-: Interconverting keto- and enol-groups
- EC 5.3.3.-: Transposing C=C bonds
- EC 5.3.4.-: Transposing S-S bonds
- EC 5.3.99.-: Other intramolecular oxidoreductases
